Candidate Homo sapiens genes, from OCR of the figure and alias matching: RHO, LIMK2, SUN2, SUN1, BAX
Candidate Mus musculus genes, from OCR of the figure and alias matching: Rho, Limk2, Sun2, Sun1, Bax

Caption: Nuclear uptake and nuclear functions of cofilin. Cofilin can chaperone actin transport into the nucleus ① via Importin 9, probably as ADP-actin to which it has much higher affinity than to ATP-actin. Export of actin ② is via profilin-actin-Exportin 6. ③ Nuclear actin is a required subunit in RNA polymerases and chromatin remodeling factors []. Forces within the nucleus that result in nuclear envelope protrusions ④ are driven by actin assembly [], but strong cytoplasmic forces ⑤ by filaments linking the nuclear matrix through the nuclear envelope via SUN1/2 and nesprin1/2 also result in nuclear deformations that are controlled by cofilin competing with cytoplasmic myoII []. Actin rods in the nucleus ⑥ form under stress and may contain cofilin (heat shock stress) as well as being formed from αlpha-actinin and actin ⑦, especially prevalent in some muscle diseases []. α-Actinin-4 mediates gene expression for proliferation by binding beta-catenin, which is an activator of the wnt signaling pathway for cell proliferation. Rods that form under stress tie up the α-actinin, blocking this cell proliferation pathway. Thus, rod formation might be a rapid and efficient method for sequestering proteins in response to stress. ⑧ Nuclear Rho GTPases can signal via ROCK/PAKs to LIMK2 to inhibit proliferation (a decline in LIMK 2 enhances tumor progression via beta-catenin and wnt signaling). Active LIMK2 causes cell cycle arrest at the G1/S transition. Nuclear uptake ⑨ of p53, a tumor suppressing protein that stimulates the production of BAX and other proapoptotic genes, is regulated in part by cytoplasmic F-actin [,] and cofilin-mediated depolymerization aids in p53 nuclear translocation. Further details on nuclear actin may be found in [,].
Paper: Cofilin and Actin Dynamics: Multiple Modes of Regulation and Their Impacts in Neuronal Development and Degeneration. James R. Bamburg, et al. Cells. 2021 Oct;10(10):2726. PMC8534876, F8
Pathway figure: Cofilin and Actin Dynamics: Multiple Modes of Regulation and Their Impacts in Neuronal Development and Degeneration
